Retinol metabolism in Chlamydomonas reinhardtii
Subsystem of Chang2011_MetabolicNetworkReconstruction_ChlamydomonasReinhardtii (BioModels MODEL1106200000), a genome-scale metabolic model of Chlamydomonas reinhardtii. It holds 16 reactions and 12 genes.

reaction | equation | compartment | EC | gene rule | PMID
beta-carotene 15,15'-monooxygenase | beta-Carotene + O2 -> 2 all-trans-Retinal | chloroplast | 1.13.11.63, 1.14.99.36 | CRv4_Au5.s2.g8283.t1 | -
bathorhodopsin isomerase (spontaneous) | Bathorhodopsin -> Lumirhodopsin | eyespot | - | CRv4_Au5.s1.g1022.t1 or CRv4_Au5.s1.g1022.t2 or CRv4_Au5.s14.g5284.t1 or CRv4_Au5.s14.g5285.t1 or CRv4_Au5.s2.g8288.t1 or CRv4_Au5.s2.g8507.t1 or CRv4_Au5.s18.g7949.t1 | -
lumirhodopsin isomerase (spontaneous) | Lumirhodopsin -> Metarhodopsin | eyespot | - | CRv4_Au5.s1.g1022.t1 or CRv4_Au5.s1.g1022.t2 or CRv4_Au5.s14.g5284.t1 or CRv4_Au5.s14.g5285.t1 or CRv4_Au5.s2.g8288.t1 or CRv4_Au5.s2.g8507.t1 or CRv4_Au5.s18.g7949.t1 | -
metarhodopsin hydrolase (spontaneous) | H2O + Metarhodopsin -> 2 H+ + all-trans-Retinal | eyespot | - | CRv4_Au5.s1.g1022.t1 or CRv4_Au5.s1.g1022.t2 or CRv4_Au5.s14.g5284.t1 or CRv4_Au5.s14.g5285.t1 or CRv4_Au5.s2.g8288.t1 or CRv4_Au5.s2.g8507.t1 or CRv4_Au5.s18.g7949.t1 | -
retinol:NAD oxidoreductase | H+ + NADH + all-trans-Retinal <-> NAD+ + all-trans-Retinol | eyespot | 1.1.1.1, 1.1.1.105 | - | -
acetyl-CoA:retinol O-acyltransferase | Acetyl-CoA + all-trans-Retinol -> CoA + all-trans-Retinyl acetate | eyespot | - | CRv4_Au5.s1.g1886.t1 or CRv4_Au5.s12.g4218.t1 or CRv4_Au5.s3.g11242.t1 | -
all-trans-retinyl ester isomerohydrolase (acetate-utilizing) | H2O + all-trans-Retinyl acetate -> Acetate + H+ + 11-cis-Retinol | eyespot | - | CRv4_Au5.s2.g8283.t1 | -
11-cis-retinol:NAD oxidoreductase | NAD+ + 11-cis-Retinol <-> H+ + NADH + 11-cis-Retinal | eyespot | 1.1.1.315 | - | -
11-cis-retinol: NADP oxidoreductase | NADP+ + 11-cis-Retinol <-> H+ + NADPH + 11-cis-Retinal | eyespot | 1.1.1.- | - | -
rhodopsin retinyltransferase (spontaneous) | 2 H+ + 11-cis-Retinal -> H2O + Rhodopsin | eyespot | - | CRv4_Au5.s1.g1022.t1 or CRv4_Au5.s1.g1022.t2 or CRv4_Au5.s14.g5284.t1 or CRv4_Au5.s14.g5285.t1 or CRv4_Au5.s2.g8288.t1 or CRv4_Au5.s2.g8507.t1 or CRv4_Au5.s18.g7949.t1 | -
rhodopsin photoisomerase (spontaneous, light-requiring) | 1.6 photon (451 to 526 nm, blue/green) + Rhodopsin -> Bathorhodopsin | eyespot | - | CRv4_Au5.s1.g1022.t1 or CRv4_Au5.s1.g1022.t2 or CRv4_Au5.s14.g5284.t1 or CRv4_Au5.s14.g5285.t1 or CRv4_Au5.s2.g8288.t1 or CRv4_Au5.s2.g8507.t1 or CRv4_Au5.s18.g7949.t1 | -
palmitoyl-CoA:retinol O-acyltransferase (cis-retinol) | Palmitoyl-CoA (n-C16:0CoA) + 11-cis-Retinol -> CoA + 11-cis-Retinyl palmitate | eyespot | 2.3.1.76 | CRv4_Au5.s1.g1886.t1 or CRv4_Au5.s12.g4218.t1 or CRv4_Au5.s3.g11242.t1 | -
retinol saturase | H+ + NADPH + all-trans-Retinol -> all-trans-13,14-Dihydroretinol + NADP+ | eyespot | - | CRv4_Au5.s16.g6551.t1 | -
retinol: NADP oxidoreductase | H+ + NADPH + all-trans-Retinal <-> NADP+ + all-trans-Retinol | eyespot | 1.1.1.-, 1.1.1.300 | - | -
palmitoyl-CoA:retinol O-acyltransferase (trans-retinol) | Palmitoyl-CoA (n-C16:0CoA) + all-trans-Retinol -> CoA + all-trans-Retinyl palmitate | eyespot | 2.3.1.76 | CRv4_Au5.s1.g1886.t1 or CRv4_Au5.s12.g4218.t1 or CRv4_Au5.s3.g11242.t1 | -
all-trans-retinyl ester isomerohydrolase (palmitate-utilizing) | H2O + all-trans-Retinyl palmitate -> H+ + Hexadecanoate (n-C16:0) + 11-cis-Retinol | eyespot | - | CRv4_Au5.s2.g8283.t1 | -

Genes: CRv4_Au5.s1.g1022.t1, CRv4_Au5.s1.g1022.t2, CRv4_Au5.s14.g5284.t1, CRv4_Au5.s14.g5285.t1, CRv4_Au5.s2.g8288.t1, CRv4_Au5.s2.g8507.t1, CRv4_Au5.s18.g7949.t1, CRv4_Au5.s2.g8283.t1, CRv4_Au5.s1.g1886.t1, CRv4_Au5.s12.g4218.t1, CRv4_Au5.s3.g11242.t1, CRv4_Au5.s16.g6551.t1